Biosynthesis of Astaxanthin in Paracoccus sp. N81106

Organism: Paracoccus sp. N81106 (NCBI taxon 81397)
Biosynthetic class: terpene (precursor GGPP)
Locus: D58420.2. Evidence linking the locus to the compound: Heterologous expression [doi:10.1128/jb.177.22.6575-6584.1995]
Annotation: completeness complete, quality questionable.

Compounds
- Astaxanthin: C40H52O4, 596.3866 Da; SMILES CC1=C(/C=C/C(C)=C/C=C/C(C)=C/C=C/C=C(C)/C=C/C=C(C)/C=C/C2=C(C)C(=O)[C@@H](O)CC2(C)C)C(C)(C)C[C@H](O)C1=O; structure evidence: Mass spectrometry [doi:10.1128/jb.177.22.6575-6584.1995]; database ids chemspider:4444636

References: doi:10.1128/jb.177.22.6575-6584.1995